CXCL13 in Cancer and Other Diseases: Biological Functions, Clinical Significance, and Therapeutic Opportunities
CXCL13 in Cancer and Other Diseases: Biological Functions, Clinical Significance, and Therapeutic Opportunities. San-Hui Gao, et al. Life (Basel). 2021 Dec;11(12):1282. PMC8708574, F4

Illustration of the underlying mechanisms of the CXCL13/CXCR5 axis in cell fate determination. The CXCL13/CXCR5 axis triggers multiple intracellular signal transduction pathways. After CXCL13 binds to CXCR5, G proteins dissociate from CXCR5, dividing into Gα and Gβγ, thereby inducing different downstream molecular events [,]. CXCL13 promotes osteogenic differentiation by inhibiting miRNA-23a, inducing ALP activity, and calcium node formation []. Upregulation of MMPs, N-cadherin, Vimentin, Slug, and Snail, and downregulation of E-cadherin under CXCL13 treatment enhances tumor cell migration [,]. The CXCL13/CXCR5 axis activates PI3K/Akt, integrin-β3/Src/Paxillin/FAK, and the DOCK/JNK pathway to induce cell survival, invasion, and proliferation, respectively []. CXCL13 increases the phosphorylation of c-Myc and c-Jun, and upregulates the transcriptional regulator NFATc3, which binds to the promoter region of RANKL and elevates the expression of RANKL [,]. ALP, alkaline phosphatase; Ca, calcium; MMPs: matrix metalloproteinase; BAD, Bcl-2 agonist of cell death; FAK, focal adhesion kinase; DOCK2, dedicator of cytokinesis 2; JNK, c-Jun kinase; RANKL, receptor activator of NF-kB ligand.

Candidate Homo sapiens genes, from OCR of the figure and alias matching: CDH2, CDH1, CXCL13, GSK3A, CXCR5, BAD, SRC, DOCK2
Candidate Mus musculus genes, from OCR of the figure and alias matching: alp, Cdh2, Cdh1, Gy, Cxcl13, Gsk3a, Cxcr5, Bad, Bc1, Src, Dock2
